Type: protein
Organism: Homo sapiens

Targets:
- [this protein] down-regulates MAP3K5 by binding. PMID 11427728
- [this protein] down-regulates STK3 by binding. PMID 15618521
- [this protein] down-regulates STK3/4 (protein family) by binding. PMID 15618521
- [this protein] down-regulates STK4 by binding. PMID 22898666
- [this protein] up-regulates the activity of MAP2K1 by phosphorylation at Ser218, Ser222. PMID 10359597
- [this protein] up-regulates MAP2K2 by phosphorylation at Ser226, Ser222. PMID 8157000
- [this protein] up-regulates the activity of MEK1/2 (protein family) by phosphorylation. PMID 11018021
- [this protein] up-regulates MEK1/2 (protein family) by phosphorylation. PMID 11018021
- [this protein] up-regulates the activity of [this protein] by phosphorylation at Ser621. PMID 19595761
- [this protein] up-regulates the activity of XIAP by phosphorylation. PMID 16964381
- [this protein] down-regulates BAD by phosphorylation at Ser75, Ser118. PMID 15849194, PMID 17535812
- [this protein] destabilizes EEF1A2 by phosphorylation at Ser21. PMID 22378069
- [this protein] destabilizes KLF10 by phosphorylation at Thr93. PMID 23994618
- [this protein] down-regulates the activity of PPP1R12A by phosphorylation. PMID 22225925
- [this protein] down-regulates the activity of RB1 by phosphorylation. PMID 9819434
- [this protein] acts, with unknown effect, on [this protein] by phosphorylation at Thr268. PMID 8349614

Regulator: RAF1
Identifier: P04049
Protein name: RAF proto-oncogene serine/threonine-protein kinase